TUFT1: innate immunity interactions
Curated in InnateDB. Organism: Homo sapiens.

- TUFT1 interacts with ELAVL1 (physical association; TUFT1 rna). anti bait coimmunoprecipitation, epithelial cell, cervical cancer cell line, PMID 19322201